MNXR95694: L-alanine/L-serine Na-dependent exchange (Ala-L in)

Reaction: L-alanine (MNXM1105732) [side 1] + Na(+) (MNXM27) [side 1] + L-serine (MNXM737787) [side 2] = L-alanine (MNXM1105732) [side 2] + Na(+) (MNXM27) [side 2] + L-serine (MNXM737787) [side 1]
Mass and charge balanced. Transport between compartments.

The same reaction in each source database:
- BiGG ALASERNaEx (L-alanine/L-serine Na-dependent exchange (Ala-L in)): L-Alanine [cytosol] + Sodium [cytosol] + L-Serine [extracellular] = L-Serine [cytosol] + L-Alanine [extracellular] + Sodium [extracellular]
- VMH ALASERNaEx: Sodium [extracellular] + L-alanine [extracellular] + L-serine [cytosol] => Sodium [cytosol] + L-alanine [cytosol] + L-serine [extracellular]
